EC 1.1.2.8, alcohol dehydrogenase (cytochrome c) (SABIO-RK enzyme)
Other names: alcohol:cytochrome c oxidoreductase; type I quinoprotein alcohol dehydrogenase; quinoprotein ethanol dehydrogenase
Class: Oxidoreductases > Acting on the CH-OH group of donors > With a cytochrome as acceptor

Reactions measured:
- Methanol + PQQ <-> Formaldehyde + PQQH2
- Eu3+ + Methanol dehydrogenase <-> Enzyme-Eu3+ complex
- Ethanol + PQQ <-> Acetaldehyde + PQQH2
- 1-Propanol + PQQ <-> Propanal + PQQH2
- 1-Butanol + PQQ <-> Butanal + PQQH2
- PQQ + 1-Hexanol <-> PQQH2 + Hexanal
- H2O + Formaldehyde + PQQ <-> Formate + PQQH2
- H2O + Acetaldehyde + PQQ <-> Acetate + PQQH2
- PQQ + Phenylethyl alcohol <-> Phenylacetaldehyde + PQQH2
- Ca2+ + Alcohol dehydrogenase <-> Enzyme-Ca2+ complex